MARCKSL1 (Homo sapiens): relations recorded in Comparative Toxicogenomics Database
Gene-to-gene relations here were derived automatically, often by joining two papers through a shared chemical. They need not mean that one gene acts on the other.

MARCKSL1 has its expression controlled by FGF2 [PMID 37664457]; INS [PMID 28628672]; PIK3CA [PMID 20453058]; PPARA [PMID 19710929]; TGFB1 [PMID 30165855].
MARCKSL1 has its state changed by OGA.
MARCKSL1 is affected by 17beta-estradiol [PMID 30165855]; 2,2',4,4'-Tetrabromodiphenyl ether [PMID 19095052]; 2-methylcholine [PMID 21179406]; 3-isobutyl-1-methyl-7H-xanthine [PMID 28628672]; 4,4'-sulfonyldiphenol [PMID 34186270]; 4-hydroxynon-2-enal [PMID 12419474]; Bisphenol B [PMID 34186270]; Cuprizon [PMID 34122009]; FR900359 [PMID 37730182]; Licochalcone B [PMID 33647349]; N(alpha)-methyl-L-tryptophan [PMID 31054353]; N-Nitrosopyrrolidine [PMID 32234424]; O-methyleugenol [PMID 32234424]; aflatoxin B1 [PMID 20106945]; all-trans-retinoic acid [PMID 33167477]; aristolochic acid A [PMID 33212167]; atrazine [PMID 22378314, 29505797]; benzatropine [PMID 34122009]; benzo[a]pyrene [PMID 20064835, 22228805, 27901495, 32234424, 34015484]; benzo[a]pyrene diol epoxide I [PMID 19150397]; bisphenol A [PMID 21786754, 25047013, 25181051, 28628672, 30903817, 32145629 and 2 more]; bisphenol F [PMID 28628672, 34186270]; caffeine [PMID 35688186]; cobalt dichloride [PMID 19320972, 21139344, 24386269]; coumarin [PMID 35688186].
MARCKSL1 is affected by cyclosporin A [PMID 20106945, 25562108, 27989131]; dexamethasone [PMID 28628672]; doxorubicin [PMID 29803840]; enzyme inhibitor [PMID 23301498]; formaldehyde [PMID 23649840]; glycidyl methacrylate [PMID 36641056]; hydrogen peroxide [PMID 12419474]; indometacin [PMID 28628672]; mifepristone [PMID 17584828]; paracetamol [PMID 21420995, 29067470]; pirinixic acid [PMID 19710929]; progesterone [PMID 21795739]; raloxifene hydrochloride [PMID 14699072]; ribonucleotide; silicon dioxide [PMID 23221170, 25351596]; sodium arsenite [PMID 34032870]; sodium dichromate [PMID 12760830]; sodium dodecyl sulfate [PMID 31734321]; tamoxifen [PMID 14699072]; temozolomide [PMID 31758290]; testosterone [PMID 33359661]; tunicamycin [PMID 22378314, 29453283]; urethane [PMID 28818685]; valproic acid [PMID 19136453, 20546886, 29154799]; vorinostat [PMID 27188386].